MNXR119010: reaction in the MetaNetX namespace

Reaction: GDP (MNXM1103285) + H(+) (MNXM1) + (2R)-2-O-(alpha-D-glucopyranosyl)-glycerate (MNXM2070) = (R)-glycerate (MNXM1136254) + GDP-alpha-D-glucose (MNXM731345)
Mass and charge balanced.
Compounds:
- GDP (MNXM1103285; chebi:58189), C10H12N5O11P2, charge -3, SMILES NC1=NC2=C(N=CN2[C@@H]2O[C@H](COP(=O)([O-])OP(=O)([O-])[O-])[C@@H](O)[C@H]2O)C(=O)N1
- H(+) (MNXM1; mnx:PROTON), H, charge 1, SMILES [H+]
- (2R)-2-O-(alpha-D-glucopyranosyl)-glycerate (MNXM2070; chebi:62510), C9H15O9, charge -1, SMILES O=C([O-])[C@@H](CO)O[C@H]1O[C@H](CO)[C@@H](O)[C@H](O)[C@H]1O
- (R)-glycerate (MNXM1136254; chebi:16659), C3H5O4, charge -1, SMILES O=C([O-])[C@H](O)CO
- GDP-alpha-D-glucose (MNXM731345; chebi:62230), C16H23N5O16P2, charge -2, SMILES NC1=NC2=C(N=CN2[C@@H]2O[C@H](COP(=O)([O-])OP(=O)([O-])O[C@H]3O[C@H](CO)[C@@H](O)[C@H](O)[C@H]3O)[C@@H](O)[C@H]2O)C(=O)N1
EC numbers: 2.4.1

The same reaction in each source database:
- MetaCyc RXN-14902: GDP-alpha-D-glucose + D-glycerate => 2-O-(alpha-D-glucopyranosyl)-D-glycerate + GDP + H+
- Rhea 65940: GDP-alpha-D-glucose + (R)-glycerate = (2R)-2-O-(alpha-D-glucopyranosyl)-glycerate + GDP + H(+)
- ModelSEED rxn46698: Glycerate + GDP-glucose = GDP + 2-O-(alpha-D-Glucopyranosyl)-D-glycerate
